Organism: Pseudomonas savastanoi pv. phaseolicola (strain 1448A / Race 6) (Pseudomonas syringae pv. phaseolicola (strain 1448A / Race 6))

Sub-pathway: S-adenosyl-L-methionine from L-methionine
Step 1 of 1: S-adenosylmethionine synthase, gene metK (PSPPH_4823), UniProt Q48CH3, EC 2.5.1.6
  L-methionine + ATP + H2O = S-adenosyl-L-methionine + phosphate + diphosphate [RHEA:21080]
  Cofactors: Mg(2+), K(+)
  Location: Cytoplasm
  Function: Catalyzes the formation of S-adenosylmethionine (AdoMet) from methionine and ATP. The overall synthetic reaction is composed of two sequential steps, AdoMet formation and the subsequent tripolyphosphate hydrolysis which occurs prior to release of AdoMet from the enzyme.
  Evidence for the pathway: by sequence model

Pathway: S-adenosyl-L-methionine biosynthesis (amino-acid biosynthesis) in Pseudomonas savastanoi pv. phaseolicola (strain 1448A / Race 6) (Pseudomonas syringae pv. phaseolicola (strain 1448A / Race 6)).
